SEP3 regulon
Arabidopsis thaliana, ATRM (Arabidopsis Transcriptional Regulatory Map)

Regulator gene: AT1G24260, K-box region and MADS-box transcription factor family protein

Activated targets (2):
- AP3 (AT3G54340), K-box region and MADS-box transcription factor family protein: PMID 16098111
- AG (AT4G18960), K-box region and MADS-box transcription factor family protein: PMID 16098111

Repressed targets (4):
- AP1 (AT1G69120), K-box region and MADS-box transcription factor family protein: PMID 16854969
- WUS (AT2G17950), Homeodomain-like superfamily protein: PMID 19138429
- SVP (AT2G22540), K-box region and MADS-box transcription factor family protein: PMID 18694458, 16679456
- AGL24 (AT4G24540), AGAMOUS-like 24: PMID 18694458, 16679456
